Protein: SLC14A2 (solute carrier family 14 member 2)
Species: Homo sapiens
Database: PhosphoSitePlus regulatory sites
Protein type: Membrane protein, integral; Membrane protein, multi-pass; Transporter; Transporter, SLC family
UniProt: Q15849

Modified sites with a known effect (2):
- S477 phosphorylation: AVLSKHRsVFHIEWS | function: ubiquitination | note: mutant reduces forskolin induced  SLC14AZ ubiquitination | PMID 24133116
- S490 phosphorylation: WSSIRRRsKVFGKGE | function: ubiquitination | note: mutant reduces forskolin induced  SLC14AZ ubiquitination | PMID 24133116
